Pathway figure: A view of detailed pathway page showing GA12 biosynthesis pathway
Paper: VitisCyc: a metabolic pathway knowledgebase for grapevine (Vitis vinifera). Sushma Naithani, et al. Front Plant Sci. 2014;5:644. PMC4260676, F2

Caption: A view of detailed pathway page showing GA12 biosynthesis pathway. The pathway page provides three layers of granularity including the most detailed format displaying structures of metabolites and biochemical. The GA12 biosynthesis pathway also shows links highlighted in green color for the preceding ent-kaurene biosynthesis pathway I, as well as for the successive gibberellin biosynthesis pathway I and III that use GA12 as substrate. On the right side, species comparison icon is highlighted that allows users to make comparisons of pathways across other publicly available, species-specific plant pathway databases; AraCyc (Zhang et al., ), MaizeCyc (Monaco et al., ), MedicCyc (Urbanczyk-Wochniak and Sumner, ), PoplarCyc (Zhang et al., ), RiceCyc (Dharmawardhana et al., ), LycoCyc, CoffeaCyc, PotatoCyc, BrachyCyc, SorghumCyc, FragariaCyc (Shulaev et al., ), and EucalyptusCyc, accessible from the website http://pathways.cgrb.oregonstate.edu.
